Negative regulation of (nuclear import of R-smad:smad4) in TGF beta super family signaling pathway ( TGF-beta_super_family_signaling_pathway(canonical) )
Source: INOH, through Pathway Commons. Organism: Homo sapiens.
These relations were computed from reaction records, so a cited paper may support only one of the underlying steps. Where INOH names a whole class, such as kinases, every member is listed, tested or not.

Network:
MAPK1 controls phosphorylation of SMAD1 [PMID 9335504, 11752591, 17289590, 19914168, 27014871].
Each of MAPK10, MAPK11, MAPK12, MAPK13, MAPK14, MAPK7, MAPK8, MAPK9 controls phosphorylation of SMAD1 [PMID 11752591].
MAPK3 controls phosphorylation of SMAD1 [PMID 9335504, 11752591].

Genes (11): MAPK1, MAPK10, MAPK11, MAPK12, MAPK13, MAPK14, MAPK3, MAPK7, MAPK8, MAPK9, SMAD1